Biotransformation rule bt0430: tertiary Amide -> Carboxylate + secondary Amine (EAWAG-BBD)

Aerobic Likelihood: Unlikely
EAWAG-BBD Reaction(s):
- Alachlor (CCc1cccc(CC)c1N(COC)C(=O)CCl) + OH- => Chloroacetate ([O-]C(=O)CCl) + 2,6-Diethyl-N-(methoxymethyl)aniline (CCc1cccc(CC)c1NCOC); catalysed by alachlor amidohydrolase (EC 3.5.1.-); reference: Duraes Sette L, Mendonca Alves Da Costa LA, Marsaioli AJ, Manfio GP. Appl Microbiol Biotechnol (2004) 64(5): 712-7.
- 1-Chloroacetyl-2,3-dihydro-7-ethylindole (CCc1cccc2CCN(C(=O)CCl)c12) + OH- => Chloroacetate ([O-]C(=O)CCl) + 7-Ethylindole (CCc1cccc2CCNc12); catalysed by 1-chloroacetyl-2,3-dihydro-7-ethylindole amidohydrolase (EC 3.5.1.-); reference: Duraes Sette L, Mendonca Alves Da Costa LA, Marsaioli AJ, Manfio GP. Appl Microbiol Biotechnol (2004) 64(5): 712-7.
- 3,5-Dichlorophenylcarboximide (Clc1cc(Cl)cc(c1)N1C(=O)CNC1=O) + OH- => (3,5-Dichlorophenylurea)acetate ([O-]C(=O)CNC(=O)Nc1cc(Cl)cc(Cl)c1); catalysed by 3,5-dichlorophenylcarboximide hydrolase (EC 3.5.2.-); reference: Athiel P, Alfizar, Mercadier C, Vega D, Bastide J, Davet P, Brunel B, Cleyet-Marel JC. Appl Environ Microbiol (1995) 61(9): 3216-20.
- N,N-Diethyl-m-toluamide (CCN(CC)C(=O)c1cccc(C)c1) + OH- => m-Methylbenzoate (Cc1cccc(c1)C([O-])=O) + Diethylamine (CCNCC); catalysed by deet hydrolase (EC 3.5.1.-); reference: Rivera-Cancel G, Bocioaga D, Hay AG. Appl Environ Microbiol (2007) 73(9): 3105-8.
- N-Isopropylacetanilide (CC(C)N(C(C)=O)c1ccccc1) + OH- => N-Isopropylaniline (CC(C)Nc1ccccc1) + Acetate (CC([O-])=O); catalysed by N-isopropylacetanilide amidohydrolase (EC 3.5.1.-); reference: Martin M, Mengs G, Allende JL, Fernandez J, Alonso R, Ferrer E. Appl Environ Microbiol (1999) 65(2): 802-6.
- N-Oleoyl-N-methyltaurine (CCCCCCCC\C=C\CCCCCCCC(=O)N(C)CCS([O-])(=O)=O) + OH- => Oleate (CCCCCCCC\C=C\CCCCCCCC([O-])=O) + N-Methyltaurine (CNCCS([O-])(=O)=O); catalysed by N-oleoyl-N-methyltaurine amidase (EC 3.5.1.-); reference: Denger K, Mayer J, Hollemeyer K, Cook AM. FEMS Microbiol Lett (2008) 288(1): 112-7.
Similarities:
bt0027: primary Amide --> Carboxylate
bt0067: secondary Amide --> Carboxylate + primary Amine
bt0068: N-substituted Urea derivative --> Carbamate + primary Amine
bt0243: N-substituted Amide --> Amide + Aldehyde or Ketone
bt0318: Carbamyl --> Amine + Carbonate
bt0421: Formamide --> Amine + Formate
Enzymes whose known reactions match this rule in silico (enviLink): formyltetrahydrofolate dehydrogenase (EC 1.5.1.6); alachlor amidohydrolase (EC 3.5.1.-); formyltetrahydrofolate deformylase (EC 3.5.1.10); N,N-dimethylformamidase (EC 3.5.1.56); 3,5-dichlorophenylcarboximide hydrolase (EC 3.5.2.-).